Organism: Homo sapiens
Category: Drug Action

## Compounds and other labels in the diagram
Penicillamine

Pathway: Penicillamine Drug Metabolism Action Pathway (PW144963)